capsule polysaccharide,outer core capsule polysaccharide biosynthesis locus of Acinetobacter baumannii (PUL0077)

Experimentally studied polysaccharide utilization locus (dbCAN-PUL).
Substrate: capsule polysaccharide,outer core capsule polysaccharide
Direction: biosynthesis
Organism: Acinetobacter baumannii
Genome: KF030679.2, 28561-38970
Loci: gtrOC1-pda2-gtrOC18-gtrOC19-rmlB-rmlD-rmlA-rmlC-gtrOC20-gtrOC21
Evidence: sequence homology analysis
PMID: 31396168
CAZyme families: GT4,CE4
Paper: Identification of Potential Virulence Factors in the Model Strain Acinetobacter baumannii A118. 31396168, Front Microbiol. 2019 Jul 23;10:1599. doi: 10.3389/fmicb.2019.01599. eCollection 2019.

Acinetobacter baumannii A118, a strain isolated from the blood of an infected patient, is naturally competent and unlike most clinical strains, is susceptible to a variety of different antibiotics including those usually used for selection in genetic manipulations. These characteristics make strain A118 a convenient model for genetic studies of A. baumannii. To identify potential virulence factors, its complete genome was analyzed and compared to other A. baumannii genomes. A. baumannii A118 includes gene clusters coding for the acinetobactin and baumannoferrin iron acquisition systems. Iron-regulated expression of the BauA outer membrane receptor for ferric-acinetobactin complexes was confirmed as well as the utilization of acinetobactin. A. baumannii A118 also possesses the feoABC genes, which code for the main bacterial ferrous uptake system. The functionality of baumannoferrin was suggested by the ability of A. baumannii A118 culture supernatants to cross feed an indicator BauA-deficient strain plated on iron-limiting media. A. baumannii A118 behaved as non-motile but included the csuA/BABCDE chaperone-usher pilus assembly operon and produced biofilms on polystyrene and glass surfaces. While a known capsular polysaccharide (K) locus was identified, the outer core polysaccharide (OC) locus, which belongs to group B, showed differences with available sequences. Our results show that despite being susceptible to most antibiotics, strain A118 conserves known virulence-related traits enhancing its value as model to study A. baumannii pathogenicity.

Genes in order:

gtrOC21, 115-1053 (+)
gtrOC20, 1322-2110 (+)
rmlC, 2138-2689 (-)
rmlA, 2679-3569 (-)
rmlD, 3566-4525 (-)
rmlB, 4462-5529 (-)
gtrOC19, 5665-6708 (-)
gtrOC18, 6721-7704 (-): CAZyme, GT4
pda2, 7707-8414 (-): CAZyme, CE4
gtrOC1, 8530-9417 (-)
ilvE, 9484-10410 (-)